Target: HRG
Organism: Homo sapiens
Identifier: P04196
Protein name: Histidine-rich glycoprotein

Regulation collected from pathway and interaction resources:
Binding partners, no direction known: PLG [HPRD, Wang; PMID 8478593]; RCHY1 [InnateDB, Lit-BM-17; PMID 21988832]; RGS20 [HINT, HuRI; PMID 33961781]

Intercellular roles and location: ecm, ecm regulator, intracellular, receptor, secreted